# HBV HBx to Ca2+-PYK2-RAS-ERK signaling pathway
KEGG network element N00539, Homo sapiens
Type: Pathogen

Definition
X -> VDAC3 -> Ca2+

Steps
1) X activates VDAC3.
2) VDAC3 leads to Ca2+ (Calcium cation).

Perturbants
- K21854 (X)  X; HBV protein X

Metabolites
- Calcium cation (C00076)

Genes
- VDAC3; voltage dependent anion channel 3 (GeneID 7419)

Network maps
- Hepatocellular carcinoma (nt06263)
- Hepatitis B virus (HBV) (nt06162)

Pathways
- Hepatitis B (hsa05161)

Diseases
- Hepatocellular carcinoma (H00048)

References
- Benhenda S et al. Liver cell transformation in chronic HBV infection. Viruses 1:630-46 (2009) doi:10.3390/v1030630
- Tan A et al. Viral hepatocarcinogenesis: from infection to cancer. Liver Int 28:175-88 (2008) doi:10.1111/j.1478-3231.2007.01652.x
- Chami M et al. Cytobiological consequences of calcium-signaling alterations induced by human viral proteins. Biochim Biophys Acta 1763:1344-62 (2006) doi:10.1016/j.bbamcr.2006.09.025
- Ganem D. Virology. The X files--one step closer to closure. Science 294:2299-300 (2001) doi:10.1126/science.1067850
